Reaction: NADP(+) + an all-trans-3-hydroxyretinol-[retinoid-binding protein] = NADPH + an all-trans-3-hydroxyretinal-[retinoid-binding protein]
Not balanced or not checked.
Compounds:
- NADP(+) (MNXM5; chebi:58349), C21H25N7O17P3, charge -3, SMILES NC(=O)C1=CC=C[N+]([C@@H]2O[C@H](COP(=O)([O-])OP(=O)([O-])OC[C@H]3O[C@@H](N4C=NC5=C4N=CN=C5N)[C@H](OP(=O)([O-])[O-])[C@@H]3O)[C@@H](O)[C@H]2O)=C1
- an all-trans-3-hydroxyretinol-[retinoid-binding protein] (MNXM97448; metacycM:All-trans-3-hydroxyretinol-RBPs), C20H30O2*, charge 0, SMILES [*]~OC/C=C(C)/C=C/C=C(C)/C=C/C1=C(C)CC(O)CC1(C)C
- NADPH (MNXM738702; chebi:57783), C21H26N7O17P3, charge -4, SMILES NC(=O)C1=CN([C@@H]2O[C@H](COP(=O)([O-])OP(=O)([O-])OC[C@H]3O[C@@H](N4C=NC5=C4N=CN=C5N)[C@H](OP(=O)([O-])[O-])[C@@H]3O)[C@@H](O)[C@H]2O)C=CC1
- an all-trans-3-hydroxyretinal-[retinoid-binding protein] (MNXM97447; metacycM:All-trans-3-hydroxyretinal-RBPs), C20H28O2*, charge 0, SMILES [*]~O=C/C=C(C)/C=C/C=C(C)/C=C/C1=C(C)CC(O)CC1(C)C

The same reaction in each source database:
- MetaCyc: an all-trans-3-hydroxyretinol-[retinoid-binding protein] + NADP+ <= NADPH + H+ + an all-trans-3-hydroxyretinal-[retinoid-binding protein]
- ModelSEED: NADP + All-trans-3-hydroxyretinol-RBPs = NADPH + H+ + All-trans-3-hydroxyretinal-RBPs

Names: RXN-13367.c
EC numbers: 1.1.1; 1.1.1.-
Source identifiers: MetaCyc RXN-13367, ModelSEED rxn23624
MetaNetX MNXR118050
